KLHL32 (kelch-like 32 (Drosophila))
Signalling relations curated in SPIKE. Organism: Homo sapiens.

- Upstream: CREB1 activates (+) KLHL32 by transcription regulation. CREB1 TF target genes [Sherman 2010, PMID 20864035]